Fam60a: innate immunity interactions
Curated in InnateDB. Organism: Mus musculus.

- Stat4 interacts with Fam60a (transcriptional regulation; Fam60a dna). chromatin immunoprecipitation array, CD4-positive helper T cell, PMID 19710469